Complex: TIM8-TIM13 mitochondrial intermembrane space protein transporter complex
Organism: Saccharomyces cerevisiae S288C
Complex Portal accession: CPX-2371
Assembly: Heterohexamer

Facilitates transport of hydrophobic precursors of a distinct subgroup of inner membrane proteins through the aqueous intermembrane space as they exit the TOM40 channel complex (CPX-474) in the outer membrane. Plays a role in the import of a distinct subgroup of inner membrane proteins, functioning as a chaperone to maintain the hydrophobic membrane proteins in an import competent state and escort substrates to the TIM22 insertion complex (CPX-1629), which mediates protein insertion into the membrane. Cross-links to the COOH-terminal domain of the essential import translocase protein TIM23 (P32897) and plays a key role in TIM23 import to the mitochondrial inner membrane.

Properties: Each subunit contains a central loop flanked by disulfide bonds that separate two extended N- and C-terminal helices. Buried salt-bridges between highly conserved lysine and glutamate residues connect alternating subunits. Mol. wt. = 70kDa.

Gene Ontology: protein import into mitochondrial inner membrane (GO:0045039); mitochondrial intermembrane space protein transporter complex (GO:0042719); mitochondrion (GO:0005739); mitochondrial intermembrane space (GO:0005758); Tim8-Tim13 complex (GO:7770104)

Components:
TIM13 (Mitochondrial import inner membrane translocase subunit TIM13, UniProt P53299), 3 copies
TIM8 (Mitochondrial import inner membrane translocase subunit TIM8, UniProt P57744), 3 copies

PDB structures: 3cjh
Evidence: physical interaction evidence used in manual assertion (ECO:0000353); intact:EBI-9083698